Pathway figure: Schematic representation of the serine cycle with the EMC pathway for carbon assimilation [adapted from (Peyraud et al., , )]
Paper: Global Molecular Analyses of Methane Metabolism in Methanotrophic Alphaproteobacterium, Methylosinus trichosporium OB3b. Part II. Metabolomics and 13C-Labeling Study. Song Yang, et al. Front Microbiol. 2013;4:70. PMC3615224, F1

Caption: (A) Schematic representation of the serine cycle with the EMC pathway for carbon assimilation [adapted from (Peyraud et al., , )]. (B) Schematic representation of the serine cycle with the EMC pathway for carbon assimilation (adapted from Anthony, ); (C) Schematic representation of the serine cycle with the EMC pathway for carbon assimilation in Methylosinus trichosporium OB3b (see description in the text). (D) Central metabolism of Methylosinus trichosporium OB3b grown on methane as deduced from the genome sequences, transcriptomic, and metabolomic studies. Metabolites boxed were measured. Box color is an indicator of the metabolite pool, with darker colors indicating a larger pool. Numbers under a metabolite names are rates of 13C-carbon incorporation: the first number is the rate of CH4-derived carbon; number in parentheses- is the rate of CO2-derived carbon incorporation. PHB-polyhydroxybutyrate; F1, 6P, Fructose-1, 6-bisphosphate; F6P/G6P, fructose-6-phosphate/glucose-6-phosphate; GAP/DHAP, glyceraldehyde-3-phosphate/dihydroxyacetone phosphate; 2PG/3PG, 2-phosphoglycerate/3-phosphoglycerate.
